Reaction: Malonyl-CoA + Pelargonidin 3-O-(6-caffeoyl-beta-D-glucoside) 5-O-beta-D-glucoside <-> Coenzyme A + 4'''-Demalonylsalvianin (SABIO-RK)